# hsa-miR-572

Organism: Homo sapiens
Source: miRTarBase
Content: experimentally tested microRNA to target interactions; genes are those of the organism named

Repressed targets with strong evidence (2):
- CDKN1A (cyclin dependent kinase inhibitor 1A): qRT-PCR, Luciferase reporter assay, Western blot; PMID 20190813
- CISH (cytokine inducible SH2 containing protein): Luciferase reporter assay, Western blot; PMID 25893382

Weak evidence from HITS-CLIP, PMID 19536157 (1):
- TMEM151B (transmembrane protein 151B)

Weak evidence from HITS-CLIP, PMID 23824327 (10):
TERF2 STK40 DGKE ZKSCAN1 SGPP2 IDE ATM CIB2 FPR3 SIX5

Weak evidence from HITS-CLIP, PMID 28735896 (2):
- LHFPL4 (LHFPL tetraspan subfamily member 4)
- PFAS (phosphoribosylformylglycinamidine synthase)

Weak evidence from PAR-CLIP, PMID 20371350 (1):
DHRS13

Weak evidence from PAR-CLIP, PMID 21572407 (2):
MED29, ZNF791

Weak evidence from PAR-CLIP, PMID 22012620 (1):
WNT7A

Weak evidence from PAR-CLIP, PMID 23446348 (1):
PPIB
